cob(I)alamin-[corrinoid adenosyltransferase] (cpd42761) in ModelSEED biochemistry

Formed in:
- Reduced electron-transferring flavoprotein + 2 cob(II)alamin-[corrinoid adenosyltransferase] <=> 3 H+ + oxidized [electron-transfer flavoprotein] + 2 cob(I)alamin-[corrinoid adenosyltransferase] (rxn54160)
Consumed in:
- ATP + cob(I)alamin-[corrinoid adenosyltransferase] <=> Triphosphate + adenosylcob(III)alamin + apo-[corrinoid adenosyltransferase] (rxn54161)